The Biomimetic Photoresponsive Ion-transporting Metal-Organic Nanopore (BPI-MONP) Family (TC 1.D.186)
============================================================

Transporter Classification Database family. Class 1: Channels/Pores; subclass 1.D: Non-Ribosomally Synthesized Channels.

The Biomimetic Photoresponsive Ion-transporting Metal-Organic Nanopore (BPI-MONP) Family Biological ion channels and ion pumps with sub-nanometer sizes modulate ion transport in response to external stimuli. Sub-nanometer solid-state nanopores have wide practical applications. Jiang et al. 2020 demonstrated a biomimetic photoresponsive ion channel and photodriven ion pump using a porphyrin-based metal-organic framework membrane with pore sizes comparable to hydrated ions. Tehy showed that the molecular-size pores enable precise and robust optoelectronic ion transport modulation in a broad range of concentrations, unparalleled with conventional solid-state nanopores. Upon decoration with platinum nanoparticles to form a Schottky barrier photodiode, photovoltage across the membrane can be generated with 'uphill' ion transport from low concentration to high concentration. These observations may spark applications in energy conversion, ion sieving, and artificial photosynthesis (Jiang et al. 2020).